Organism: Pseudomonas aeruginosa PAO1
Location: Cytoplasmic
Specific function: aminoacyl-tRNA editing activity

Gene Ontology
Function: aminoacyl-tRNA editing activity

Protein: hypothetical protein (PA2301)